MIR521-1 (Homo sapiens): relations recorded in Comparative Toxicogenomics Database

MIR521-1 is affected by chromium(6+) [PMID 35101437].